IGHV1-46 (Homo sapiens): relations recorded in Comparative Toxicogenomics Database

IGHV1-46 is affected by sodium arsenite [PMID 25879800].